Simplified overview of the classic Hippo-YAP signaling pathway
Cellular and Molecular Mechanism of Cardiac Regeneration: A Comparison of Newts, Zebrafish, and Mammals. Lousanne de Wit, et al. Biomolecules. 2020 Sep;10(9):1204. PMC7564143, F4

A simplified overview of the classic Hippo-YAP signaling pathway. The core of this Hippo-YAP is a cascade of kinase activation. When the Hippo pathway is activated by cell-cell contact, cytokine or mechanical stress, LATS1/2 and MST1/2 are recruited to the plasma membrane by NF-2 and scaffold protein Salvador (Sav) respectively. MST then activates LATS by phosphorylation. Active LATS then phosphorylates YAP and its binding protein angiomotin protein (AMOT) to inhibit nuclear localization of YAP. Phosphorylated AMOT, bound to YAP, dissociates from F-actin and translocates to the cytoplasm, where the complex will be degraded via the ubiquitin–proteasome system. Upon inactivation, YAP is dephosphorylated and translocated to the nucleus, where it interacts with TEAD transcription factors to promote cell cycle and anti-apoptosis gene transcription. Nuclear YAP can also enhance Wnt/β-catenin signaling by binding to b-Catenin/TCF transcription activation complex. NF-2: Neurofibromin 2; YAP: yes-associated protein 1; LATS1/2: Large tumor suppressor kinase ½; TEAD: TEA domain family member. The picture is created with BioRender.com.

Automatic matches of the figure's words to Homo sapiens gene names (unchecked): NF2, SAV1, MST1, LATS1, LATS2, AMOT, CTNNB1
